Signals involved in early granuloma formation
Protection and pathology in TB: learning from the zebrafish model. Annemarie H. Meijer. Semin Immunopathol. 2016;38:261-273. PMC4779130, F2

Signals involved in early granuloma formation. Studies in zebrafish suggest that mycobacteria (red) inside infected macrophages (blue) secrete the ESAT6 virulence factor, which, in turn, induces nearby epithelial cells (brown) to secrete the matrix metalloproteinase Mmp9 that is thought to facilitate the migration of macrophages []. This matrix degradation pathway could act cooperatively with Cxcr3-Cxcl11 signaling between infected and uninfected macrophages promoting the chemoattraction of macrophages and their aggregation into initial granulomas []

Candidate Homo sapiens genes, from OCR of the figure and alias matching: MMP9, CXCL11, CXCR3
